# Obsessive-Compulsive and Related Disorder
KEGG disease H01453
Category: Mental and behavioural disorder

Obsessive-Compulsive and Related Disorder (OCRD) is a group of disorders that is characterized by having preoccupations (obsessions) and/or repetitive behaviors (compulsions). Previously, Obsessive-compulsive disorder (OCD) was grouped with the anxiety disorders. However, the fifth edition of the Diagnostic and Statistical Manual of Mental Disorders (DSM-5) moved OCD into a new category, because much of the evidence suggests OCD and OC-spectrum disorders are distinct from other anxiety disorders. Although OCD and anxiety disorders often share core clinical feature, significant differences also exist in effective first-line pharmacological interventions. Patients with anxiety disorders respond to a wide range of pharmacological interventions. In contrast, patients with OCD do not respond to nonserotonergic agents. OCRD includes OCD, Trichotillomania, Hoarding disorder, Excoriation disorder, and Body dysmorphic disorder. The usual treatments of OCRD are cognitive behavioural therapy (CBT) and selective serotonin reuptake inhibitors (SSRI).

[Classification]
* Human diseases in ICD-11 classification > 06 Mental, behavioural or neurodevelopmental disorders > Obsessive-compulsive or related disorders > 6B2Z  Obsessive-compulsive or related disorders, unspecified

[Comment]
* See also H01450 Obsessive-compulsive disorder (OCD), H00864 Trichotillomania, H01448 Hoarding disorder, H01449 Excoriation disorder, and H01447 Body Dysmorphic Disorder.

[Cross-references]
* ICD-11: 6B2Z

[References]
* Van Ameringen M et al. DSM-5 obsessive-compulsive and related disorders: clinical implications of new criteria. Depress Anxiety 31:487-93 (2014) doi:10.1002/da.22259
* Murphy DL et al. Obsessive-compulsive disorder and its related disorders: a reappraisal of obsessive-compulsive spectrum concepts. Dialogues Clin Neurosci 12:131-48 (2010)
* Nicolini H et al. Overview of genetics and obsessive-compulsive disorder. Psychiatry Res 170:7-14 (2009) doi:10.1016/j.psychres.2008.10.011
